JWS Online model kallenberger4


The SBML for this model was obtained from the BioModels database (BioModels ID: BIOMD0000000526) Biomodels notes: This model contain the equations for one "average cell" with median initial concentrations for CD95, FADD, p55, BID, PrNES_mCherry and PrER_mGFP. Figure 4B in the reference publication gives the simulation and experimental results of several cells (80 different cells). As this model is a "average cell" model, trajectories similar to that of Figure 4B has been reproduced, but for the ligand concentration of 500ng/ml (CD95L = 16.6nM (500ng/ml)). The simulation results are checked with the authors. JWS Online curation: This model was curated by reproducing the figures as described in the BioModels Notes. No additional changes were made.

Intra- and interdimeric caspase-8 self-cleavage controls strength and timing of CD95-induced apoptosis.

  • Stefan M Kallenberger
  • Joel Beaudouin
  • Juliane Claus
  • Carmen Fischer
  • Peter K Sorger
  • Stefan Legewie
  • Roland Eils
Sci Signal 2014; 7 (316):
Abstract
Apoptosis in response to the ligand CD95L (also known as Fas ligand) is initiated by caspase-8, which is activated by dimerization and self-cleavage at death-inducing signaling complexes (DISCs). Previous work indicated that the degree of substrate cleavage by caspase-8 determines whether a cell dies or survives in response to a death stimulus. To determine how a death ligand stimulus is effectively translated into caspase-8 activity, we assessed this activity over time in single cells with compartmentalized probes that are cleaved by caspase-8 and used multiscale modeling to simultaneously describe single-cell and population data with an ensemble of single-cell models. We derived and experimentally validated a minimal model in which cleavage of caspase-8 in the enzymatic domain occurs in an interdimeric manner through interaction between DISCs, whereas prodomain cleavage sites are cleaved in an intradimeric manner within DISCs. Modeling indicated that sustained membrane-bound caspase-8 activity is followed by transient cytosolic activity, which can be interpreted as a molecular timer mechanism reflected by a limited lifetime of active caspase-8. The activation of caspase-8 by combined intra- and interdimeric cleavage ensures weak signaling at low concentrations of CD95L and strongly accelerated activation at higher ligand concentrations, thereby contributing to precise control of apoptosis.

Compartments (id, dimensions, size)
cell cell 3.0 1.0
Species (id, initial quantity, compartment)
Bid Bid 224.0 cell (cell)
CD95 CD95 12.0 cell (cell)
CD95L CD95L 16.6 cell (cell)
DISC DISC 0.0 cell (cell)
DISCp55 DISCp55 0.0 cell (cell)
FADD FADD 90.0 cell (cell)
PrER PrER 0.0 cell (cell)
PrER_mGFP PrER_mGFP 3316.0 cell (cell)
PrNES PrNES 0.0 cell (cell)
PrNES_mCherry PrNES_mCherry 1909.0 cell (cell)
mCherry mCherry 0.0 cell (cell)
mGFP mGFP 0.0 cell (cell)
p18 p18 0.0 cell (cell)
p18inactive p18inactive 0.0 cell (cell)
p30 p30 0.0 cell (cell)
p43 p43 0.0 cell (cell)
p55free p55free 127.0 cell (cell)
tBid tBid 0.0 cell (cell)

Reactions (id, equation, then rate law)
reaction_1 FADD > DISC

kon_FADD * CD95act * FADD * cell
reaction_10 DISCp55 > p43

kD374 * DISCp55 * cell
reaction_11 DISCp55 > p43

kD374trans_p55 * DISCp55 * (DISCp55 + p30) * cell
reaction_12 DISCp55 > p43

kD374trans_p43 * DISCp55 * p43 * cell
reaction_13 p30 > p18 + DISC

kD374 * p30 * cell
reaction_14 p30 > p18 + DISC

kD374trans_p55 * p30 * (DISCp55 + p30) * cell
reaction_15 p30 > p18 + DISC

kD374trans_p43 * p30 * p43 * cell
reaction_16 p18 > p18inactive

kdiss_p18 * p18 * cell
reaction_17 Bid > tBid

kBid * Bid * (p43 + p18) * cell
reaction_18 PrNES_mCherry > PrNES + mCherry

kD374probe * PrNES_mCherry * (p43 + p18) * cell
reaction_19 PrER_mGFP > PrER + mGFP

kD374probe * PrER_mGFP * p18 * cell
reaction_2 DISC > FADD

koff_FADD * DISC * cell
reaction_3 p55free + DISC > DISCp55

kDISC * p55free * DISC * cell
reaction_4 DISCp55 > p30

kD216 * DISCp55 * cell
reaction_5 DISCp55 > p30

kD216trans_p55 * DISCp55 * (DISCp55 + p30) * cell
reaction_6 DISCp55 > p30

kD216trans_p43 * DISCp55 * p43 * cell
reaction_7 p43 > p18 + DISC

kD216 * p43 * cell
reaction_8 p43 > p18 + DISC

kD216trans_p55 * p43 * (DISCp55 + p30) * cell
reaction_9 p43 > p18 + DISC

kD216trans_p43 * p43 * p43 * cell

Global parameters

Id Value
CD95act 0.0
KDL 30.0060394758199
KDR 57.2050013008496
kBid 0.00052134055139547
kD216 0.00639775937416746
kD216trans_p43 0.0000529906975294056
kD216trans_p55 0.000223246421372882
kD374 0.000644612643975149
kD374probe 0.00153710001025539
kD374trans_p43 0.00413530054938906
kD374trans_p55 0.000543518631342483
kDISC 0.000364965874405544
kdiss_p18 0.064713651554491
koff_FADD 0.00130854998177646
kon_FADD 0.00108871858684363

Local parameters

Id Value Reaction

Assignment rules

CD95act = pow(CD95, 3.0) * pow(KDL, 2.0) * CD95L / ((CD95L + KDL) * (pow(CD95, 2.0) * pow(KDL, 2.0) + KDR * pow(CD95L, 2.0) + 2.0 * KDR * KDL * CD95L + KDR * pow(KDL, 2.0)))

Rate rules

Algebraic rules

Trigger Assignments